Relations of Homo sapiens OLA1 in Comparative Toxicogenomics Database, through Pathway Commons
This database curates links between chemicals and genes. Its gene-to-gene pairs are inferred by rule, often only because both genes are linked to the same chemical, so the cited papers may not show a direct effect.

OLA1 has its expression controlled by FGF2 [PMID 37664457]; NOG [PMID 27188386]; TP53 [PMID 19363521].
OLA1 has its state changed by ABCB1 [PMID 25728017, 28903495]; ALAD [PMID 16341691, 19515364, 20510440, 28903495, 30025905, 30081045]; ALDH2 [PMID 28212632, 28903495]; AQP7 [PMID 11972053, 32406909]; AQP9 [PMID 11972053, 19341753, 32406909]; AS3MT [PMID 28537708, 32406909]; BACH1 [PMID 28903495, 36096218]; CTSL [PMID 23968587, 32406909]; GCLM [PMID 25728017, 28903495]; GSTO1 [PMID 16930657, 32406909]; GSTT1 [PMID 25728017, 28903495]; HECTD4 [PMID 28212632, 28903495]; MT2A [PMID 22005883, 28903495]; MYL2 [PMID 28212632, 28903495]; OGA; PNP [PMID 12928150, 19248796, 32406909]; SLC11A2 [PMID 25483413, 28903495]; SLC4A7 [PMID 17687451, 28903495]; SLCO1B1 [PMID 16479312, 32406909]; STIM1 [PMID 24953315, 28903495]; TRPC1 [PMID 24953315, 28903495]; VDR [PMID 19515364, 20692022, 23433214, 28903495].
OLA1 is affected by 1-chloro-2,4-dinitrobenzene; 2,3,7,8-tetrachlorodibenzodioxine [PMID 21570461, 22574217]; 4,4'-sulfonyldiphenol [PMID 31601247, 34186270]; 5-aza-2'-deoxycytidine [PMID 19363521]; Bisphenol B [PMID 34186270]; Selenium [PMID 19244175]; all-trans-retinoic acid [PMID 23724009, 33167477]; aristolochic acid A [PMID 33212167]; arsenite(3-) [PMID 32406909]; benzatropine [PMID 34122009]; benzo[a]pyrene [PMID 27901495]; butanal [PMID 26079696]; copper(II) sulfate [PMID 19549813]; dorsomorphin [PMID 27188386]; doxorubicin [PMID 29803840]; enzyme inhibitor [PMID 23301498]; hydrogen peroxide [PMID 20044591]; ivermectin [PMID 32959892]; lead(0) [PMID 28903495]; methylmercury chloride [PMID 28001369]; ozone [PMID 35430440]; panobinostat [PMID 26272509, 27188386]; pentanal [PMID 26079696]; phenylmercury acetate [PMID 26272509, 27188386]; quinoline [PMID 18645022].
OLA1 is affected by ribonucleotide; sunitinib [PMID 31533062]; tert-butyl hydroperoxide [PMID 15336504]; trichostatin A [PMID 24935251, 26272509, 27188386]; valproic acid [PMID 24383497, 24935251, 26272509, 27188386].
OLA1 is in a complex with G3BP1.